# Uncharacterized oxidoreductase ybiC (ybiC, b0801, UniProt P30178)

Organism: Escherichia coli K-12 MG1655
EC: 1.1.1.-, 1.1.1.237
Location: Cytoplasm (Potential)
General function: Involved in oxidoreductase activity
Specific function: Specific function unknown

## Gene Ontology
Function: catalytic activity; oxidoreductase activity
Process: metabolic process; oxidation reduction

## References
PMID 9278503, PMID 16738553, PMID 8037924, PMID 8905232